Pathway figure: PI3K/AKT/mTOR signaling pathway activated by Sr
Paper: Enhanced functionalities of biomaterials through metal ion surface modification. Yujie Tao, et al. Front Bioeng Biotechnol. 2025;13(NA). PMC12034657, F4
Automatic matches of the figure's words to Homo sapiens gene names (unchecked): SP2, CASR, MTOR

Caption: The PI3K/AKT/mTOR signaling pathway activated by Sr. (By Figdraw). Sr2+ can enhance the mitochondrial function of macrophages and activate the autophagy of BMMSCs by activating the PI3K/AKT/mTOR signaling pathway, thereby affect the polarization of macrophages and promote bone repair. Choi et al. (2014), Zhang et al. (2021a), Qiu et al. (2024)
